Relations of Homo sapiens RTKN2 in Comparative Toxicogenomics Database, through Pathway Commons
Pathway Commons computed the links between genes from records about chemicals. Many just mean that two genes share a chemical or a treatment in the cited papers.

RTKN2 has its expression controlled by NOG [PMID 27188386].
RTKN2 is affected by (-)-epigallocatechin 3-gallate [PMID 22079256]; CGP 52608 [PMID 28238834]; N-Nitrosopyrrolidine [PMID 32234424]; aflatoxin B1 [PMID 21641981]; aflatoxin M1 [PMID 30928695]; all-trans-retinoic acid [PMID 18230668, 33167477]; benzo[a]pyrene [PMID 21632981]; benzo[e]pyrene [PMID 30157460]; butanal [PMID 26079696]; calcitriol [PMID 21592394]; chromium(6+) [PMID 30690063]; copper(II) sulfate [PMID 19549813]; dicrotophos [PMID 28302478]; dorsomorphin [PMID 27188386]; fonofos [PMID 22847954]; leflunomide [PMID 28988120]; methapyrilene [PMID 30157460]; methotrexate [PMID 24449571]; methylmercury chloride [PMID 23179753]; nickel atom [PMID 24768652, 25583101]; paracetamol [PMID 22230336, 33387578]; parathion [PMID 22847954]; perfluorooctanoic acid [PMID 36326898]; phenethyl isothiocyanate [PMID 26678675]; polychlorobiphenyl [PMID 21334430].
RTKN2 is affected by potassium chromate [PMID 22079256, 22714537]; silicon dioxide [PMID 25895662]; sunitinib [PMID 31533062]; terbufos [PMID 22847954]; testosterone [PMID 21592394]; titanium dioxide [PMID 34973136]; trichostatin A [PMID 26272509, 27188386, 28542535]; valproic acid [PMID 23179753, 24935251, 27188386, 28001369, 29154799].
RTKN2 is in a complex with RORA.